Cyclodextrins
Rattus norvegicus, Comparative Toxicogenomics Database, MeSH D003505

Interactions in context:
- Cyclodextrins inhibits the reaction [fatostatin results in decreased expression of and affects the localization of TGFBR1 protein] (PMID 27826032)
